# Lactoylglutathione lyase (glo1, UniProt Q6P696)

Organism: not recorded
Cofactors: Zinc (II) ion
EC: 4.4.1.5

## Reactions catalysed
Pyruvaldehyde + Glutathione <=> S-Lactoylglutathione

## Function
Catalyzes the conversion of hemimercaptal, formed from methylglyoxal and glutathione, to S-lactoylglutathione.